Automatic matches of the figure's words to Homo sapiens gene names (unchecked): MYC, GLS, UAP1

Caption: The role of mTOR in glutamine metabolism and hexosamine biosynthesis. mTORC1 promotes glutaminolysis and is active in the presence of sufficient glutamine. On the other hand, mTORC2 activation is enhanced when glutamine catabolite levels diminish to promote flux through the hexosamine biosynthesis pathway via control of GFAT1.
Paper: Targeting mTOR and Metabolism in Cancer: Lessons and Innovations. Cedric Magaway, et al. Cells. 2019 Dec;8(12):1584. PMC6952948, F5
Pathway figure: The role of mTOR in glutamine metabolism and hexosamine biosynthesis
